SMG8 (Homo sapiens): relations recorded in Comparative Toxicogenomics Database

SMG8 is affected by 2,3,7,8-tetrachlorodibenzodioxine [PMID 22298810]; Delta(9)-tetrahydrocannabinol [PMID 29691375]; Salinomycin [PMID 19682730]; acrylamide [PMID 32763439]; aflatoxin B1 [PMID 27153756]; benzo[a]pyrene [PMID 20106945, 21632981, 27901495]; cadmium atom [PMID 35301059]; caffeine [PMID 35688186]; cisplatin [PMID 27392435]; ozone [PMID 35430440]; sodium arsenite [PMID 30528433]; valproic acid [PMID 23179753, 25979313].